Pathway: D-alanine biosynthesis
Organism: Acidiphilium cryptum (strain JF-5)

Class: Amino-acid biosynthesis

Sub-pathway: D-alanine from L-alanine
Step 1 of 1: Alanine racemase, gene alr (Acry_2871), UniProt A5G2H9, EC 5.1.1.1
  L-alanine = D-alanine [RHEA:20249]
  Cofactors: pyridoxal 5'-phosphate
  Evidence for the pathway: by sequence model
